Pathway figure: TMAO inducing autophagic cell death
Paper: Decoding TMAO in the Gut-Organ Axis: From Biomarkers and Cell Death Mechanisms to Therapeutic Horizons. Jie Liu, et al. Drug Des Devel Ther. 2025;19(NA). PMC12049683, F4
Text mining of the figure suggests these Homo sapiens genes: ATF4, MTOR, ATG12, ATG5, ATG16L1

Caption: Mechanisms of TMAO inducing autophagic cell death. TMAO upregulates Beclin1, a key regulator of autophagy, but this overexpression impairs autophagic flux, disrupting the normal degradation and recycling processes within the cell. Additionally, TMAO promotes autophagy inhibition by activating the PI3K/AKT/mTOR signaling pathway, a well-known negative regulator of autophagy. TMAO also triggers the PERK/ROS pathway, which paradoxically enhances autophagy, suggesting a complex role for TMAO in modulating autophagic processes. Furthermore, TMAO significantly suppresses the expression of ATG16L1, a critical component of autophagosome formation. This suppression prevents the proper multimerization of the ATG16L1-ATG5-ATG12 complex, further inhibiting autophagy and contributing to cellular dysfunction. These mechanisms highlight TMAO’s dual role in enhancing and impairing autophagy, ultimately leading to autophagic cell death. Created in BioRender. Ge, P. (2025) https://BioRender.com/i74e270
